Reaction: acetyl-CoA (MNXM1104266) + 3-decanoyl-3',4-di(3-methylbutanoyl)sucrose (MNXM683055) = 2-acetyl-3-decanoyl-3',4-di(3-methylbutanoyl)sucrose (MNXM683045) + CoA (MNXM727276)
Mass and charge balanced.

The same reaction in each source database:
- MetaCyc: 3-decanoyl-3',4-di(3-methylbutanoyl)sucrose + acetyl-CoA => 2-acetyl-3-decanoyl-3',4-di(3-methylbutanoyl)sucrose + coenzyme A

Names: sucrose-3-decanoyl-4-isovaleroyl-3'-isovaleroyl-2-acetyltransferase
EC numbers: 2.3.1
Source identifiers: MetaCyc RXN18C3-41
MetaNetX MNXR165308
